SNORA56 (Homo sapiens): relations recorded in Comparative Toxicogenomics Database

SNORA56 is affected by Aflatoxin B2 alpha [PMID 30157460]; dioxygen [PMID 24236059]; nickel sulfate [PMID 22714537]; potassium chromate [PMID 22714537].